Curated chemical-gene interactions, Comparative Toxicogenomics Database
Organism: Bos taurus

The compound results in decreased activity of protein:
- SPHK1 (PMID 17065523)

Interactions in context:
- the compound inhibits the reaction [VEGFA protein results in increased activity of SPHK1 protein] (PMID 17065523)
- the compound inhibits the reaction [VEGFA protein results in increased phosphorylation of Sphingosine] (PMID 17065523)

Compound: 4-(4-(4-chloro-phenyl)thiazol-2-ylamino)phenol (MeSH C525025)
